ModelSEED model template for microbial. Each reaction is followed by the functional roles that bring it into a model.

S-Adenosyl-L-methionine + CPD-520 => S-Adenosyl-homocysteine + Isorhamnetin (rxn30948; gapfilling)
2 3-(2-propenoic acid)-o-benzoquinone => O2 + 2 (2Z)-3-(3,4-dihydroxyphenyl)prop-2-enoic acid (rxn30952; gapfilling)
H2O + 3-(2-propenoic acid)-o-benzoquinone => 3-(2-propenoic acid)-4,6-hydroxy cyclohexa-2,5-dienone (rxn30953; gapfilling)
CPD-842 + Reduced-cofactors <=> Cl- + trichloromethyl radical + Cofactors (rxn30961; gapfilling)
H2O + HYXN => 3 H+ + 6,8-dihydroxypurine (rxn30968; gapfilling)
6,8-dihydroxypurine => Urate (rxn30969; gapfilling)
H2O + 8-hydroxypurine => 2 H+ + 6,8-dihydroxypurine (rxn30971; gapfilling)
H2O + 2(alpha-D-Mannosyl-6-phosphate)-D-glycerate => Glycerate + D-mannose-6-phosphate (rxn30985; gapfilling)
NADPH + CPD1A0-6100 => NADP + H+ + CPD1A0-6102 (rxn30996; gapfilling)
H2O + 12,13(S)-EOT => 13(S)-HPOT (rxn31004; gapfilling)
NADPH + O2 + Lanosterol => NADP + 4,4-dimethyl-14alpha-hydroxymethyl-5alpha-cholesta-8,24-dien-3beta-ol (rxn31031; gapfilling)
NADH + O2 + 14-Demethyllanosterol => NAD + 4alpha-hydroxymethyl-4beta-methyl-5alpha-cholesta-8,24-dien-3beta-ol (rxn31034; gapfilling)
NADPH + O2 + 14-Demethyllanosterol => NADP + 4alpha-hydroxymethyl-4beta-methyl-5alpha-cholesta-8,24-dien-3beta-ol (rxn31035; gapfilling)
GDP-L-galactose => GMP + L-Galactose 1-phosphate (rxn31052; gapfilling)
H2O + GSH => L-Glutamate + Cys-Gly (rxn31054; gapfilling)
NAD + N-Succinyl-L-glutamate 5-semialdehyde => NADH + N-Succinyl-L-glutamate (rxn31080; gapfilling)
H2O + O-Phospho-L-homoserine => Phosphate + L-Threonine (rxn31088; gapfilling)
H2O + UDP-4-oxo-6-deoxy-D-glucose => UDP-glucose (rxn31097; gapfilling)
H2O + UDP-3-O-(beta-hydroxymyristoyl)-N-acetylglucosamine => Acetate + UDP-3-O-(beta-hydroxymyristoyl)-D-glucosamine (rxn31098; gapfilling)
2 NAD + UDP-glucose => 2 NADH + UDPglucuronate (rxn31099; gapfilling)
H2O + CPD-598 => NH3 + Ureidoglycolate (rxn31105; gapfilling)
L-Alanyl-tRNA <=> tRNA(Ala) + L-Alanine_biomass (rxn31114; gapfilling)
Asp-tRNA(Asn) <=> tRNA(Asn) + L-Aspartate_biomass (rxn31115; gapfilling)
Glycyl-tRNA(Gly) <=> tRNA(Gly) + Glycine_biomass (rxn31116; gapfilling)
L-Seryl-tRNA(Ser) <=> tRNA(Ser) + L-Serine_biomass (rxn31117; gapfilling)
L-Threonyl-tRNA(Thr) <=> tRNA(Thr) + L-Threonine_biomass (rxn31118; gapfilling)
L-Methionyl-tRNA <=> tRNA(Met) + L-Methionine_biomass (rxn31119; gapfilling)
L-Cysteinyl-tRNA(Cys) <=> tRNA(Cys) + L-Cysteine_biomass (rxn31120; gapfilling)
L-Valyl-tRNA(Val) <=> tRNA(Val) + L-Valine_biomass (rxn31121; gapfilling)
L-Leucyl-tRNA <=> tRNA(Leu) + L-Leucine_biomass (rxn31122; gapfilling)
L-Isoleucyl-tRNA(Ile) <=> tRNA(Ile) + L-Isoleucine_biomass (rxn31123; gapfilling)
L-Arginyl-tRNA <=> tRNA(Arg) + L-Arginine_biomass (rxn31125; gapfilling)
L-Prolyl-tRNA(Pro) <=> tRNA(Pro) + L-Proline_biomass (rxn31126; gapfilling)
L-Lysyl-tRNA <=> tRNA(Lys) + L-Lysine_biomass (rxn31127; gapfilling)
L-Histidyl-tRNA(His) <=> tRNA(His) + L-Histidine_biomass (rxn31128; gapfilling)
L-Phenylalanyl-tRNA(Phe) <=> tRNA(Phe) + L-Phenylalanine_biomass (rxn31129; gapfilling)
L-Tyrosyl-tRNA(Tyr) <=> tRNA(Tyr) + L-Tyrosine_biomass (rxn31130; gapfilling)
L-Tryptophanyl-tRNA(Trp) <=> tRNA(Trp) + L-Tryptophan_biomass (rxn31131; gapfilling)
Asn-tRNA(Asn) <=> tRNA(Asn) + L-Asparagine_biomass (rxn31132; gapfilling)
Sinapyl alcohol_biomass => Sinapyl alcohol (rxn31135; gapfilling)
PPi + ATP_biomass => ATP (rxn31142; gapfilling)
Folate_biomass => Folate (rxn31146; gapfilling)
CoA_biomass => CoA (rxn31153; gapfilling)
H2O => 4-(4-Deoxy-beta-D-gluc-4-enuronosyl)-D-galacturonate (rxn31233; gapfilling)
H2O => 4-(4-Deoxy-alpha-D-gluc-4-enuronosyl)-D-galacturonate (rxn31234; gapfilling)
H+ + THF-L-glutamate <=> Tetrahydrofolate + Poly-gamma-D-glutamate (rxn31251; gapfilling)
H2O + G00009 => D-Glucose + G00171 (rxn31289; gapfilling)
H2O + 2.4 ATP + NAD => NADH + 0.5 O2 + 2.4 ADP + 2.4 Phosphate + H+ (rxn31330; gapfilling)
H2O + G13032 => Galactose + G06780 (rxn31348; gapfilling)
H2O + G13038 => N-Acetyl-D-glucosamine + G13039 (rxn31351; gapfilling)
H2O + Melibiose => D-Glucose + Galactose (rxn31367; gapfilling)
UDP-glucose + Cyanidin <=> UDP + Cyanidin 3-O-glucoside (rxn31375; gapfilling)
H2O + NAD + UDP-glucose => NADH + 4 H+ + UDPglucuronate (rxn31394; gapfilling)
2 NADP + 9 CoA + 2 Mevalonic acid => 2 NADPH + 27 H+ + 9 HMG-CoA (rxn31425; gapfilling)
9 ATP + 2 Mevalonic acid => 9 ADP + 11 H+ + 9 5-phosphomevalonate (rxn31430; gapfilling)
3 Tetrahydrofolate + Poly-L-glutamate => 2 H+ + 3 THF-L-glutamate (rxn31447; gapfilling)
5-Amino-4-imidazole carboxylate <=> CO + Aminoimidazole (rxn31449; gapfilling)
Biocytin + Peptide => 3 H2O + Holo-[carboxylase] (rxn31455; gapfilling)
7 H+ + 6 5-Hydroxyindoleacetate <=> 5 5-Hydroxyindoleacetylglycine (rxn31457; gapfilling)
O2 + 2 H+ + Fluorene => H2O + 9-Fluorenol (rxn31474; gapfilling)
2 NADPH + 3 O2 + 2 Lanosterol => 2 H2O + 2 NADP + 2 Formate + 4 H+ + 2 4,4-Dimethyl-5alpha-cholesta-8,14,24-trien-3beta-ol (rxn31477; gapfilling)
H2O + Globotriaosylceramide <=> alpha-D-Galactose + LacCer (rxn31483; gapfilling)
H2O + (Glc)3(GlcNAc)2(Man)9(Asn)1 <=> alpha-D-Glucose + (Glc)2(GlcNAc)2(Man)9(Asn)1 (rxn31490; gapfilling)
H2O + O2 + Prenyl-L-cysteine => H2O2 + L-Cysteine + 3-Methylbut-2-enal (rxn31518; gapfilling)
3 O2 + 2 1,2-dihydroxy-3-keto-5-methylthiopentene <=> 4 Formate + 2 H+ + 3 CO + 2 3-Methylthiopropionate (rxn31519; gapfilling)
2 NADPH + 3 O2 + 2 14-Demethyllanosterol => 2 H2O + 2 NADP + 4 H+ + 2 4alpha-Methylzymosterol-4-carboxylate (rxn31522; gapfilling)
O2 + 2 H+ + Anthracene => Anthracene-9,10-dihydrodiol (rxn31524; gapfilling)
NADPH + O2 + 4 H+ + Bromoxynil <=> H2O + NADP + HCN + 2,6-Dibromohydroquinone (rxn31530; gapfilling)
25 H+ + 14 1,4-Dihydroxy-6-naphthoate => 12 Cyclic de-hypoxanthine futalosine (rxn31546; gapfilling)
H2O + (GlcNAc)1(Man)2 <=> D-Mannose + (GlcNAc)1(Man)1 (rxn31549; gapfilling)
Glycerol + Oleate => 3 H2O + Glycerol trioleate (rxn31590; gapfilling)
L-Seryl-tRNA(Ser) <=> tRNA(Ser) + C00065_biomass (rxn31609; gapfilling)
L-Threonyl-tRNA(Thr) <=> tRNA(Thr) + C00188_biomass (rxn31610; gapfilling)
L-Methionyl-tRNA <=> tRNA(Met) + C00073_biomass (rxn31611; gapfilling)
L-Cysteinyl-tRNA(Cys) <=> tRNA(Cys) + C00097_biomass (rxn31612; gapfilling)
L-Valyl-tRNA(Val) <=> tRNA(Val) + C00183_biomass (rxn31613; gapfilling)
L-Leucyl-tRNA <=> tRNA(Leu) + C00123_biomass (rxn31614; gapfilling)
L-Isoleucyl-tRNA(Ile) <=> tRNA(Ile) + C00407_biomass (rxn31615; gapfilling)
L-Arginyl-tRNA <=> tRNA(Arg) + C00062_biomass (rxn31617; gapfilling)
L-Prolyl-tRNA(Pro) <=> tRNA(Pro) + C00148_biomass (rxn31618; gapfilling)
L-Lysyl-tRNA <=> tRNA(Lys) + C00047_biomass (rxn31620; gapfilling)
L-Histidyl-tRNA(His) <=> tRNA(His) + C00135_biomass (rxn31621; gapfilling)
L-Phenylalanyl-tRNA(Phe) <=> tRNA(Phe) + C00079_biomass (rxn31622; gapfilling)
L-Tyrosyl-tRNA(Tyr) <=> tRNA(Tyr) + C00082_biomass (rxn31623; gapfilling)
L-Tryptophanyl-tRNA(Trp) <=> tRNA(Trp) + C00078_biomass (rxn31624; gapfilling)
Asn-tRNA(Asn) <=> tRNA(Asn) + C00152_biomass (rxn31625; gapfilling)
C02325_biomass => Sinapyl alcohol (rxn31628; gapfilling)
PPi + C00002_biomass => ATP (rxn31636; gapfilling)
Glu-tRNA(Gln) <=> tRNA(Gln) + C00025_biomass (rxn31642; gapfilling)
L-Alanyl-tRNA <=> tRNA(Ala) + C00041_biomass (rxn31643; gapfilling)
Asp-tRNA(Asn) <=> tRNA(Asn) + C00049_biomass (rxn31644; gapfilling)
Glycyl-tRNA(Gly) <=> tRNA(Gly) + C00037_biomass (rxn31645; gapfilling)
NADP + OPC-8:0 => NADPH + ADP + 12-OPDA (rxn31673; gapfilling)
GSH + RX <=> R-S-Glutathione + C01318 (rxn31674; gapfilling)
H2O + N-Substituted aminoacyl-tRNA => ADP + tRNA + N-Substituted amino acid (rxn31678; gapfilling)
Tetrahydrofolate + C05930 => THF-L-glutamate (rxn31679; gapfilling)
NAD + 3alpha,7alpha,24-Trihydroxy-5beta-cholestanoyl-CoA => NADH + ADP + 3alpha,7alpha-Dihydroxy-5beta-24-oxocholestanoyl-CoA (rxn31684; gapfilling)
H2O + R-S-Cysteinylglycine => Glycine + R-S-Alanine (rxn31689; gapfilling)
H2O + NADP + 2-Hexaprenyl-3-methyl-5-hydroxy-6-methoxy-1,4-benzoquinone => NADPH + O2 + ADP + 2-Hexaprenyl-3-methyl-6-methoxy-1,4-benzoquinone (rxn31690; gapfilling)
CO2 + 2-Octaprenylphenol => ADP + 3-Octaprenyl-4-hydroxybenzoate (rxn31691; gapfilling)
NAD + 2,5-Dichloro-2,5-cyclohexadiene-1,4-diol => NADH + ADP + 2,5-Dichlorohydroquinone (rxn31698; gapfilling)
NAD + CoA + Ethylene oxide => NADH + ADP + Acetyl-CoA (rxn31700; gapfilling)
NAD + 3,6-Dichloro-cis-1,2-dihydroxycyclohexa-3,5-diene => NADH + ADP + 3,6-Dichlorocatechol (rxn31701; gapfilling)
ATP + CoA + Benzoyl acetate => ADP + PPi + AMP + Benzoyl acetyl-CoA (rxn31703; gapfilling)
H2O + NAD + 2-Hydroxyphenylacetate => NADH + O2 + ADP + Phenylacetic acid (rxn31704; gapfilling)
H2O + cis-2-Chlorodienelactone => ADP + 2-Chloromaleylacetate (rxn31706; gapfilling)
PPi + 4--cytidine5-diphospho-2-C-methyl-D-erythritol => ADP + CTP + 2-C-methyl-D-erythritol4-phosphate (rxn31708; gapfilling)
NADP + 14-Demethyllanosterol => NADPH + ADP + 4,4-Dimethyl-5alpha-cholesta-8,14,24-trien-3beta-ol (rxn31709; gapfilling)
H2O + NAD + 1-Naphthalenemethanol => NADH + O2 + ADP + 1-Methylnaphthalene (rxn31718; gapfilling)
H2O + NAD + (2-Naphthyl)methanol => NADH + O2 + ADP + 2-Methylnaphthalene (rxn31719; gapfilling)
ATP + CoA + Adipate => ADP + PPi + AMP + Adipyl-CoA (rxn31721; gapfilling)
NADP + S-(Hydroxymethyl)glutathione => NADPH + ADP + S-Formylglutathione (rxn31723; gapfilling)
6-Fluorocyclohexadiene-cis,cis-1,2-diol-1-carboxylate <=> ADP + 3-Fluorocatechol (rxn31728; gapfilling)
C00504_biomass => Folate (rxn31737; gapfilling)
C00010_biomass => CoA (rxn31744; gapfilling)
H2O + Coumestrol => 2 H+ + 3-(2,4-dihydroxyphenyl)-4,7-dihydroxycoumarin (rxn31871; gapfilling)
O2 + Hexadecanol => H2O2 + Hexadecanal (rxn31905; gapfilling)
H2O + Manninotriose => beta D-Galactose + Melibiose (rxn32051; gapfilling)
NADPH + O2 + Lanosterol => NADP + Formate + 4 H+ + 4,4-Dimethyl-5alpha-cholesta-8,14,24-trien-3beta-ol (rxn32090; gapfilling)
2-methyl-6-phytyl-1,4-benzoquinone => delta-Tocopherol (rxn32158; gapfilling)
H2O + p-Coumaraldehyde <=> 2 H+ + Caffeyl aldehyde (rxn32188; gapfilling)
ADP + 4-amino-5-hydroxymethyl-2-methylpyrimidine-pyrophosphate => ATP + hydroxymethylpyrimidine phosphate (rxn32320; gapfilling)
H2O + Paraxanthine => 2 H+ + 1,7-Dimethyluric acid (rxn32335; gapfilling)
NADP + H+ + Reduced flavodoxin <=> NADPH + Oxidized flavodoxin (rxn32427; gapfilling)
ATP + 2 H+ + Reduced flavodoxin <=> H2O + dATP + Oxidized flavodoxin (rxn32634; gapfilling)
H2O + 4-Hydroxy-3-polyprenylbenzoate <=> 2 H+ + 3-Polyprenyl-4,5-dihydroxybenzoate (rxn32955; gapfilling)
NADPH + UDP-glucose + H+ => H2O + NADP + UDP-L-rhamnose (rxn33085; gapfilling)
H2O + 1-Naphthol <=> 2 H+ + Naphthalene-1,4-diol (rxn33128; gapfilling)
N-acetyl-glucosamine-1-phosphate => N-Acetyl-D-glucosamine 6-phosphate (rxn33285; gapfilling)
Succinate <=> 2 H+ + Fumarate (rxn33444; gapfilling)
NADH + 0.5 O2 + ADP + Phosphate + 2 H+ => 2 H2O + ATP + NAD (rxn33680; gapfilling)
S-Adenosyl-L-methionine + 2-methyl-6-phytyl-1,4-benzoquinone => S-Adenosyl-homocysteine + H+ + 2,3-dimethyl-6-phytyl-1,4-benzoquinone (rxn33767; gapfilling)
ATP + Ribulose => ADP + H+ + L-ribulose-5-phosphate (rxn33868; gapfilling)
2 H2O + ATP => 2 PPi + AMP (rxn33892; gapfilling)
PPi + AMP => ATP + CoA (rxn33912; gapfilling)
H2O + S-Adenosyl-homocysteine <=> Adenosine + Homocysteine (rxn33978; gapfilling)
0.5 O2 + 2 GSH => H2O + Oxidized glutathione (rxn34003; gapfilling)
H2O + Deoxy-ADP + ThioS => ADP + ReThio (rxn34060; gapfilling)
ATP + Dexoxy-ADP => ADP + dATP (rxn34061; gapfilling)
H2O + Deoxy-GDP + ThioS => GDP + ReThio (rxn34065; gapfilling)
H2O + Formamide => NH3 + Formate (rxn34213; gapfilling)
Glycine_biomass => Glycine (rxn34277; gapfilling)
L-Valine_biomass => L-Valine (rxn34282; gapfilling)
2 H+ + 3-Chloroallyl aldehyde => trans-3-Chloro-2-propene-1-ol (rxn34308; gapfilling)
O2 + 2,3-Bis(4-hydroxyphenyl)-1,2-propanediol => 3 H+ + 4-Hydroxybenzoate + 4-Hydroxyphenacyl alcohol (rxn34319; gapfilling)
H2O + G09660 => Sulfate + G02632 (rxn34321; gapfilling)
NADPH + O2 + H+ + Cyclophosphamide anhydrous <=> H2O + NADP + 4-Hydroxycyclophosphamide (rxn34323; gapfilling)
Cyclophosphamide anhydrous <=> 2-Chloroethanal + 3-Dechloroethylifosfamide (rxn34324; gapfilling)
3 ATP + 2 NADPH + O2 + 2 H+ => 2 H2O + 2 NADP + 3 ADP + 3 Phosphate + 8 hv (rxn34325; gapfilling)
(nothing) => hv (rxn34326; gapfilling)
NADPH + 0.5 O2 + H+ => H2O + NADP + 4 hv (rxn34327; gapfilling)
2 ATP => 2 ADP + 2 Phosphate + 2 hv (rxn34329; gapfilling)
Ferricytochrome b5 <=> Ferrocytochrome b5 (rxn34344; gapfilling)
NADPH + 2 O2 + 2 H+ + 24-Methylenecycloartanol => 2 H2O + NADP + Formate + Cycloeucalenol (rxn34596; gapfilling)
H2O + L-Cystine <=> NH3 + Pyruvate + Thiocysteine (rxn34670; gapfilling)
O2 + Citalopram => Formate + H+ + Demethylcitalopram (rxn34676; gapfilling)
NADH + O2 + Citalopram <=> H2O + NAD + Citalopram N-oxide (rxn34677; gapfilling)
2 O2 + Lidocaine => 2 Formate + 2 H+ + Monoethylglycinexylidide (rxn34683; gapfilling)
H2O + 2 H+ + 2-Fluoro-3-ureidopropionic acid => CO2 + NH3 + alpha-Fluoro-beta-alanine (rxn34692; gapfilling)
H2O + beta-D-Fructose 2-phosphate <=> Phosphate + beta-D-Fructose (rxn34763; gapfilling)
H2O + Melitose => Melibiose + beta-D-Fructose (rxn34780; gapfilling)
coniferonyl-coa + Sulfoquinovosyldiacylglycerol (1-(11Z)-octadecenoyl,2-hexadecanoyl, 18:1(11Z)/16:0) => CoA + 2'-O-all-cis-5,9,12,15-octadecatetraenoyl-sulfoquinovosyldiacylglycerol (2'-18:4(5,9,12,15)/18:1(11Z)/16:0) (rxn35084; gapfilling)
coniferonyl-coa + Sulfoquinovosyldiacylglycerol (1-(9Z)-octadecenoyl,2-hexadecanoyl, 18:1(9Z)/16:0) => CoA + 2'-O-all-cis-5,9,12,15-octadecatetraenoyl-sulfoquinovosyldiacylglycerol (2'-18:4(5,9,12,15)/18:1(9Z)/16:0) (rxn35085; gapfilling)
pinolenyl-coa + Sulfoquinovosyldiacylglycerol (1-(11Z)-octadecenoyl,2-hexadecanoyl, 18:1(11Z)/16:0) => CoA + 2'-O-all-cis-5,9,12-octadecatrienoyl-sulfoquinovosyldiacylglycerol (2'-18:3(5,9,12)/18:1(11Z)/16:0) (rxn35086; gapfilling)
pinolenyl-coa + Sulfoquinovosyldiacylglycerol (1-(9Z)-octadecenoyl,2-hexadecanoyl, 18:1(9Z)/16:0) => CoA + 2'-O-all-cis-5,9,12-octadecatrienoyl-sulfoquinovosyldiacylglycerol (2'-18:3(5,9,12)/18:1(9Z)/16:0) (rxn35087; gapfilling)
1-Acyl-sn-glycero-3-phosphoethanolamine (18:2(9Z,12Z)) + pinolenyl-coa => CoA + phosphatidylethanolamine (18:2(9Z,12Z)/18:3(5Z,9Z,12Z)) (rxn35154; gapfilling)
H2O + 1-Acyl-sn-glycero-3-phosphoethanolamine (18:2(9Z,12Z)) => H+ + Glycerophosphoethanolamine + linoleic acid (all cis C18:2) n-6 (rxn35168; gapfilling)
PQQ (Pyrroloquinoline-quinone) oxidized form <=> PQQ (pyrroloquinoline-quinone) reduced form (rxn35236; gapfilling)
H2O + O2 + Histamine => NH3 + H2O2 + H+ + Imidazole acetaldehyde (rxn35251; gapfilling)
H2O + Asn(-b1)GlcNAc(4-b1)GlcNAc(4-b1)Man[(6-a1)Man[(6-a1)Man(2-a1)Man](3-a1)Man(2-a1)Man](3-a1)Man(2-a1)Man(2-a1)Man(3-a1)Glc(3-a1)Glc(2-a1)Glc => alpha-D-Glucose + Asn(-b1)GlcNAc(4-b1)GlcNAc(4-b1)Man[(6-a1)Man[(6-a1)Man(2-a1)Man](3-a1)Man(2-a1)Man](3-a1)Man(2-a1)Man(2-a1)Man(3-a1)Glc(3-a1)Glc (rxn35301; gapfilling)
H2O + Asn(-b1)GlcNAc(4-b1)GlcNAc(4-b1)Man[(6-a1)Man[(6-a1)Man(2-a1)Man](3-a1)Man(2-a1)Man](3-a1)Man(2-a1)Man(2-a1)Man(3-a1)Glc(3-a1)Glc(2-a1)Glc => beta-D-Glucose + Asn(-b1)GlcNAc(4-b1)GlcNAc(4-b1)Man[(6-a1)Man[(6-a1)Man(2-a1)Man](3-a1)Man(2-a1)Man](3-a1)Man(2-a1)Man(2-a1)Man(3-a1)Glc(3-a1)Glc (rxn35302; gapfilling)
H2O + 2 ATP + CO2 + NH3 => 2 ADP + Phosphate + 3 H+ + Carbamoylphosphate (rxn35314; gapfilling)
3 H2O + 2 NAD + 4-Imidazolone-5-propanoate <=> 2 NADH + NH3 + Formate + 4-Oxoglutaramate (rxn35320; gapfilling)
NH3 + 5-10-Methenyltetrahydrofolate <=> 2 H+ + 5-Formiminotetrahydrofolate (rxn35344; gapfilling)
NADP + CoproporphyrinogenI <=> NADPH + 5 H+ + Coproporphyrin I (rxn35386; gapfilling)
6 NADP + CoproporphyrinogenIII <=> 6 NADPH + Coproporphyrin III (rxn35387; gapfilling)
Transferrin[Fe(II)]2 <=> Fe+2 + Apotransferrin (rxn35393; gapfilling)
Pyropheophorbide a + methyl formate => 3 H+ + Pheophorbide a (rxn35408; gapfilling)
NADPH + UroporphyrinogenI <=> NADP + 7 H+ + Uroporphyrin I (rxn35411; gapfilling)
H2O + H+ + Ureidoglycine => NH3 + Ureidoglycolate (rxn35446; gapfilling)
H2O + Retinol palmitate <=> H+ + Palmitate + 11-cis-Retinol (rxn35465; gapfilling)
H2O + O2 + PM => NH3 + H2O2 + Pyridoxal (rxn35556; gapfilling)
NAD + (S,S)-2,3-Butanediol <=> NADH + H+ + (R)-Acetoin (rxn35561; gapfilling)
(E)-geranyl phosphate => PPi + CPD-4893 (rxn35568; gapfilling)
(E)-geranyl phosphate => PPi + beta-Ocimene (rxn35569; gapfilling)
(E)-geranyl phosphate => PPi + (Z)-beta-ocimene (rxn35570; gapfilling)
PPi + (E)-geranyl phosphate => Isopentenyldiphosphate + DMAPP (rxn35574; gapfilling)
DL-Serine => NH3 + Pyruvate (rxn35580; conditional)
NADP + beta-D-arabinofuranose <=> NADPH + H+ + D-Arabinono-1,4-lactone (rxn35583; gapfilling)
NAD + beta-D-arabinofuranose <=> NADH + H+ + D-Arabinono-1,4-lactone (rxn35584; gapfilling)
NADP + alpha-D-arabinofuranose <=> NADPH + H+ + D-Arabinono-1,4-lactone (rxn35585; gapfilling)
NAD + alpha-D-arabinofuranose <=> NADH + H+ + D-Arabinono-1,4-lactone (rxn35586; gapfilling)
NADP + alpha-D-arabinopyranose <=> NADPH + H+ + D-Arabinono-1,4-lactone (rxn35587; gapfilling)
NAD + alpha-D-arabinopyranose <=> NADH + H+ + D-Arabinono-1,4-lactone (rxn35588; gapfilling)
NADP + beta-D-arabinopyranose <=> NADPH + H+ + D-Arabinono-1,4-lactone (rxn35589; gapfilling)
NAD + beta-D-arabinopyranose <=> NADH + H+ + D-Arabinono-1,4-lactone (rxn35590; gapfilling)
NAD + 1,5-Anhydro-D-mannitol <=> NADH + H+ + 1,5-Anhydro-D-fructose (rxn35591; gapfilling)
2 NADH + 2 O2 + 2 H+ + 5-Epiaristolochene => 2 H2O + 2 NAD + Capsidiol (rxn35618; gapfilling)
NADH + O2 + 2 H+ + Sarpagan-17-ol => H2O + NAD + Sarpagine (rxn35623; gapfilling)
NADH + O2 + H+ + Phenylacetone => H2O + NAD + benzylacetate (rxn35626; gapfilling)
2 NADP + (+)-Gallocatechin <=> 2 NADPH + 3 H+ + Ephdine (rxn35642; gapfilling)
2 NAD + (+)-Gallocatechin <=> 2 NADH + 3 H+ + Ephdine (rxn35643; gapfilling)
H2O + UDP-glucose + Evodin <=> UDP + 2 H+ + Glucosyl-limonin (rxn35666; gapfilling)
H2O + NADP + 2,4-Diaminopentanoate <=> NADPH + NH3 + H+ + 2-amino-4-ketopentanoate (rxn35674; gapfilling)
H2O + NAD + 2,4-Diaminopentanoate <=> NADH + NH3 + H+ + 2-amino-4-ketopentanoate (rxn35675; gapfilling)
H2O + Folate <=> L-Glutamate + Pteroic acid (rxn35677; gapfilling)
(S)-3-Hydroxybutyryl-CoA <=> 3-Hydroxybutanoyl-CoA (rxn35680; gapfilling)
NADP + 2-cis,6-trans-Farnesol <=> NADPH + H+ + 2-trans,6-trans-Farnesal (rxn35709; gapfilling)
NAD + 2-cis,6-trans-Farnesol <=> NADH + H+ + 2-trans,6-trans-Farnesal (rxn35710; gapfilling)
NADP + (2Z,6Z)-3,7,11-trimethyldodeca-2,6,10-trien-1-ol <=> NADPH + H+ + 2-trans,6-trans-Farnesal (rxn35728; gapfilling)
NAD + (2Z,6Z)-3,7,11-trimethyldodeca-2,6,10-trien-1-ol <=> NADH + H+ + 2-trans,6-trans-Farnesal (rxn35729; gapfilling)
NADP + (2E,6Z)-3,7,11-trimethyldodeca-2,6,10-trien-1-ol <=> NADPH + H+ + 2-trans,6-trans-Farnesal (rxn35730; gapfilling)
NAD + (2E,6Z)-3,7,11-trimethyldodeca-2,6,10-trien-1-ol <=> NADH + H+ + 2-trans,6-trans-Farnesal (rxn35731; gapfilling)
NADP + hexanol <=> NADPH + 3 H+ + 3-Hexenal (rxn35744; gapfilling)
NAD + hexanol <=> NADH + 3 H+ + 3-Hexenal (rxn35745; gapfilling)
NADP + trans-2-hexenol <=> NADPH + H+ + 3-Hexenal (rxn35746; gapfilling)
NAD + trans-2-hexenol <=> NADH + H+ + 3-Hexenal (rxn35747; gapfilling)
NADP + H+ + (-)-ipsdienol <=> NADPH + 4-isopropylcyclohexenecarbaldehyde (rxn35904; gapfilling)
NAD + H+ + (-)-ipsdienol <=> NADH + 4-isopropylcyclohexenecarbaldehyde (rxn35905; gapfilling)
NADP + H+ + (+)-ipsdienol <=> NADPH + 4-isopropylcyclohexenecarbaldehyde (rxn35906; gapfilling)
NAD + H+ + (+)-ipsdienol <=> NADH + 4-isopropylcyclohexenecarbaldehyde (rxn35907; gapfilling)
NADP + 1-Pentanol <=> NADPH + 3 H+ + (E)-2-penten-1-al (rxn35984; gapfilling)
NAD + 1-Pentanol <=> NADH + 3 H+ + (E)-2-penten-1-al (rxn35985; gapfilling)
NADP + 1-tetracosanol <=> NADPH + 3 H+ + (15Z)-tetracos-15-enal (rxn36010; gapfilling)
NAD + 1-tetracosanol <=> NADH + 3 H+ + (15Z)-tetracos-15-enal (rxn36011; gapfilling)
NADP + (S)-Propane-1,2-diol <=> NADPH + H+ + D-Lactaldehyde (rxn36052; gapfilling)
NAD + (S)-Propane-1,2-diol <=> NADH + H+ + D-Lactaldehyde (rxn36053; gapfilling)
NADP + Optal <=> NADPH + H+ + Propanal (rxn36075; gapfilling)
NADP + heptanol <=> NADPH + H+ + Heptanal (rxn36094; gapfilling)
NAD + heptanol <=> NADH + H+ + Heptanal (rxn36095; gapfilling)
NADP + 1-Dodecanol <=> NADPH + H+ + Dodecanal (rxn36099; gapfilling)
NAD + 1-Dodecanol <=> NADH + H+ + Dodecanal (rxn36100; gapfilling)
NADP + 1-dotriacontanol <=> NADPH + H+ + dotriacontanal (rxn36101; gapfilling)
NAD + 1-dotriacontanol <=> NADH + H+ + dotriacontanal (rxn36102; gapfilling)
NADP + 1-Hexacosanol <=> NADPH + H+ + hexacosanal (rxn36117; gapfilling)
NAD + 1-Hexacosanol <=> NADH + H+ + hexacosanal (rxn36118; gapfilling)
NADP + 1-Hexacosanol <=> NADPH + 3 H+ + 20-hexacosenal (rxn36119; gapfilling)
NAD + 1-Hexacosanol <=> NADH + 3 H+ + 20-hexacosenal (rxn36120; gapfilling)
NADP + 1-Hexacosanol <=> NADPH + 3 H+ + 5-hexacosenal (rxn36121; gapfilling)
NAD + 1-Hexacosanol <=> NADH + 3 H+ + 5-hexacosenal (rxn36122; gapfilling)
NADPH + 5 H+ + 17,20-hexacosadienal => NADP + 1-Hexacosanol (rxn36123; gapfilling)
NADH + 5 H+ + 17,20-hexacosadienal => NAD + 1-Hexacosanol (rxn36124; gapfilling)
NADP + Octacosanol <=> NADPH + H+ + octacosanal (rxn36125; gapfilling)
NAD + Octacosanol <=> NADH + H+ + octacosanal (rxn36126; gapfilling)
NADP + Octacosanol <=> NADPH + 3 H+ + 5-octacosenal (rxn36127; gapfilling)
NAD + Octacosanol <=> NADH + 3 H+ + 5-octacosenal (rxn36128; gapfilling)
NADP + Octacosanol <=> NADPH + 3 H+ + 19-octacosenal (rxn36129; gapfilling)
NAD + Octacosanol <=> NADH + 3 H+ + 19-octacosenal (rxn36130; gapfilling)
NADPH + 5 H+ + 19,22-octacosadienal => NADP + Octacosanol (rxn36131; gapfilling)
NADH + 5 H+ + 19,22-octacosadienal => NAD + Octacosanol (rxn36132; gapfilling)
NADPH + 5 H+ + 16,19-octacosadienal => NADP + Octacosanol (rxn36133; gapfilling)
NADH + 5 H+ + 16,19-octacosadienal => NAD + Octacosanol (rxn36134; gapfilling)
NADP + 1-tetracosanol <=> NADPH + H+ + tetracosanal (rxn36135; gapfilling)
NAD + 1-tetracosanol <=> NADH + H+ + tetracosanal (rxn36136; gapfilling)
NADP + 1-tetratriacontanol <=> NADPH + H+ + tetratriacontanal (rxn36139; gapfilling)
NAD + 1-tetratriacontanol <=> NADH + H+ + tetratriacontanal (rxn36140; gapfilling)
NADP + 5 H+ + (-)-ipsdienol <=> NADPH + Decanal (rxn36200; gapfilling)
NAD + 5 H+ + (-)-ipsdienol <=> NADH + Decanal (rxn36201; gapfilling)
NADP + 5 H+ + (+)-ipsdienol <=> NADPH + Decanal (rxn36202; gapfilling)
NAD + 5 H+ + (+)-ipsdienol <=> NADH + Decanal (rxn36203; gapfilling)
NADP + 1-Pentanol <=> NADPH + H+ + pentanal (rxn36312; gapfilling)
NAD + 1-Pentanol <=> NADH + H+ + pentanal (rxn36313; gapfilling)
NADP + hexanol <=> NADPH + H+ + hexanal (rxn36321; gapfilling)
NADP + H+ + trans-2-hexenol <=> NADPH + hexanal (rxn36322; gapfilling)
NAD + H+ + trans-2-hexenol <=> NADH + hexanal (rxn36323; gapfilling)
NADP + (S)-Propane-1,2-diol <=> NADPH + 3 H+ + 2-Oxopropanal (rxn36326; gapfilling)
NAD + (S)-Propane-1,2-diol <=> NADH + 3 H+ + 2-Oxopropanal (rxn36327; gapfilling)
H2O + NADP + 10 H+ + 4,9-dimethyldodeca-2,4,6,8,10-pentaene-1,12-dial <=> NADPH + 3-hydroxy myristic acid (rxn36477; gapfilling)
H2O + NAD + 10 H+ + 4,9-dimethyldodeca-2,4,6,8,10-pentaene-1,12-dial <=> NADH + 3-hydroxy myristic acid (rxn36478; gapfilling)
H2O + NADP + 4 H+ + (2E,4E,6E)-4-methylocta-2,4,6-trienedial <=> NADPH + 9-Oxononanoic acid (rxn36485; gapfilling)
H2O + NAD + 4 H+ + (2E,4E,6E)-4-methylocta-2,4,6-trienedial <=> NADH + 9-Oxononanoic acid (rxn36486; gapfilling)
H2O + NADP + 10 H+ + 4,9-dimethyldodeca-2,4,6,8,10-pentaene-1,12-dial <=> NADPH + 2S-Hydroxytetradecanoate (rxn36508; gapfilling)
H2O + NAD + 10 H+ + 4,9-dimethyldodeca-2,4,6,8,10-pentaene-1,12-dial <=> NADH + 2S-Hydroxytetradecanoate (rxn36509; gapfilling)
H2O + NADP + nonanal <=> NADPH + 2 H+ + Nonanoate (rxn36588; gapfilling)
H2O + NADP + 2 H+ + 3,6-Nonadienal => NADPH + Nonanoate (rxn36591; gapfilling)
H2O + NAD + 2 H+ + 3,6-Nonadienal => NADH + Nonanoate (rxn36592; gapfilling)
NADP + Choloyl-CoA <=> NADPH + H+ + 3-oxo-choloyl-CoA (rxn36657; gapfilling)
NAD + Choloyl-CoA <=> NADH + H+ + 3-oxo-choloyl-CoA (rxn36658; gapfilling)
ATP + D-Allose => ADP + H+ + D-Hexose 6-phosphate (rxn36734; gapfilling)
ATP + beta-D-fructopyranose => ADP + H+ + D-Hexose 6-phosphate (rxn36737; gapfilling)
ATP + D-Tagatose => ADP + H+ + D-Hexose 6-phosphate (rxn36740; gapfilling)
NADP + Imidazole lactate <=> NADPH + 2 H+ + Imidazole pyruvate (rxn36748; gapfilling)
ATP + beta-L-arabinopyranose => ADP + H+ + beta-L-Arabinose 1-phosphate (rxn36751; gapfilling)
O2 + 4 Resorcin <=> 2 H2O + 4 3-benzosemiquinone (rxn36754; gapfilling)
NADPH + H+ + 2-Hexaprenyl-6-methoxy-1,4-benzoquinone => NADP + 2-methoxy-6-all trans-hexaprenyl-2-methoxy-1,4-benzoquinol (rxn36781; gapfilling)
NADH + H+ + 2-Hexaprenyl-6-methoxy-1,4-benzoquinone => NAD + 2-methoxy-6-all trans-hexaprenyl-2-methoxy-1,4-benzoquinol (rxn36782; gapfilling)
NADPH + H+ + 2-decaprenyl-6-methoxy-1,4-benzoquinone => NADP + 2-methoxy-6-all trans-decaprenyl-2-methoxy-1,4-benzoquinol (rxn36788; gapfilling)
NADH + H+ + 2-decaprenyl-6-methoxy-1,4-benzoquinone => NAD + 2-methoxy-6-all trans-decaprenyl-2-methoxy-1,4-benzoquinol (rxn36789; gapfilling)
NADPH + H+ + 2-nonaprenyl-6-methoxy-1,4-benzoquinone => NADP + 2-methoxy-6-all trans-nonaprenyl-2-methoxy-1,4-benzoquinol (rxn36790; gapfilling)
NADH + H+ + 2-nonaprenyl-6-methoxy-1,4-benzoquinone => NAD + 2-methoxy-6-all trans-nonaprenyl-2-methoxy-1,4-benzoquinol (rxn36791; gapfilling)
NADPH + H+ + 2-nonaprenyl-3-methyl-6-methoxy-1,4-benzoquinone => NADP + 2-nonaprenyl-3-methyl-6-methoxy-1,4-benzoquinol (rxn36792; gapfilling)
NADH + H+ + 2-nonaprenyl-3-methyl-6-methoxy-1,4-benzoquinone => NAD + 2-nonaprenyl-3-methyl-6-methoxy-1,4-benzoquinol (rxn36793; gapfilling)
NADPH + MK-9(H2 => NADP + H+ + MKH2-9 (rxn36814; gapfilling)
NADH + MK-9(H2 => NAD + H+ + MKH2-9 (rxn36815; gapfilling)
NADPH + H+ + Decylubiquinone => NADP + Decylubiquinol (rxn36828; gapfilling)
NADH + H+ + Decylubiquinone => NAD + Decylubiquinol (rxn36829; gapfilling)
NADPH + Decylubiquinone => NADP + 3 H+ + ubiquinol-2 (rxn36830; gapfilling)
NADH + Decylubiquinone => NAD + 3 H+ + ubiquinol-2 (rxn36831; gapfilling)
NADPH + 5 H+ + ubiquinone-2 => NADP + Decylubiquinol (rxn36832; gapfilling)
NADH + 5 H+ + ubiquinone-2 => NAD + Decylubiquinol (rxn36833; gapfilling)
NADP + Geranylhy droquinone => NADPH + 5 H+ + 2-methyl-3-(3-methyl-2-butenyl)naphthoquinone (rxn36834; gapfilling)
NAD + Geranylhy droquinone => NADH + 5 H+ + 2-methyl-3-(3-methyl-2-butenyl)naphthoquinone (rxn36835; gapfilling)
NADPH + H+ + coenzyme-Q7 => NADP + ubiquinol(7) (rxn36838; gapfilling)
NADH + H+ + coenzyme-Q7 => NAD + ubiquinol(7) (rxn36839; gapfilling)
NADPH + H+ + ubiquinone-1 => NADP + ubiquinol(1) (rxn36842; gapfilling)
NADH + H+ + ubiquinone-1 => NAD + ubiquinol(1) (rxn36843; gapfilling)
NADPH + H+ + ubiquinone-2 => NADP + ubiquinol-2 (rxn36848; gapfilling)
NADH + H+ + ubiquinone-2 => NAD + ubiquinol-2 (rxn36850; gapfilling)
H2O + Phosphatidylglycerophosphate (dihexadec-9-enoyl, n-C16:1) <=> Phosphate + phosphatidylglycerol (dihexadec-9-enoyl, n-C16:1) (rxn36938; gapfilling)
NADPH + H+ + L-Sorbose 1P <=> NADP + D-glucitol 6-phosphate (rxn37014; gapfilling)
NADH + H+ + L-Sorbose 1P <=> NAD + D-glucitol 6-phosphate (rxn37015; gapfilling)
UDP-glucose + Phloretin <=> UDP + H+ + Phlorizin (rxn37075; gapfilling)
NADP + D-mannitol, 1-(dihydrogenphosphate) <=> NADPH + H+ + beta-D-Fructose 6-phosphate (rxn37081; gapfilling)
UDP-glucose + Indolebutyric acid <=> UDP + IBA-Glc (rxn37085; gapfilling)
NADH + H+ + L-Glycerose <=> NAD + Glycerol (rxn37092; gapfilling)
NADPH + O2 + 4-Nitrocatechol <=> H2O + NADP + Nitrite + Hydroxybenzoquinone (rxn37098; gapfilling)
NADH + O2 + 4-Nitrocatechol <=> H2O + NAD + Nitrite + Hydroxybenzoquinone (rxn37099; gapfilling)
NADPH + O2 + 2,3-Dehydro-UWM6 => 2 H2O + NADP + 8-methyltetraphene-1,5,6,11,12-pentol (rxn37100; gapfilling)
NADH + O2 + 2,3-Dehydro-UWM6 => 2 H2O + NAD + 8-methyltetraphene-1,5,6,11,12-pentol (rxn37101; gapfilling)
NADP + 3alpha-androstanediol <=> NADPH + H+ + Androstanolone (rxn37152; gapfilling)
NAD + 3alpha-androstanediol <=> NADH + H+ + Androstanolone (rxn37153; gapfilling)
UDP-glucose + 2-Naphthol <=> UDP + H+ + 2-naphthol glucoside (rxn37168; gapfilling)
UDP-glucose + 1-Naphthol <=> UDP + H+ + 1-naphthol glucoside (rxn37169; gapfilling)
NADP + dTDP-4-dehydro-2,6-dideoxy-alpha-D-allose <=> NADPH + H+ + dTDP 1-ester with (6R)-5,6-dihydro-4-hydroxy-6-methyl-5-oxo-2H-pyran (rxn37170; gapfilling)
NAD + dTDP-4-dehydro-2,6-dideoxy-alpha-D-allose <=> NADH + H+ + dTDP 1-ester with (6R)-5,6-dihydro-4-hydroxy-6-methyl-5-oxo-2H-pyran (rxn37171; gapfilling)
2 NADP + H+ + 3,3'-bipyridine-2,2',5,5',6,6'-hexol <=> 2 NADPH + Blue pigment (rxn37176; gapfilling)
2 NAD + H+ + 3,3'-bipyridine-2,2',5,5',6,6'-hexol <=> 2 NADH + Blue pigment (rxn37177; gapfilling)
NADP + furfuryl alcohol <=> NADPH + H+ + Furfural (rxn37178; gapfilling)
UDP-glucose + Paromamine <=> UDP + H+ + 6-O-Glc-paromamine (rxn37183; gapfilling)
3 NADPH + 3 O2 + 2 H+ + 4,4-Dimethyl-5alpha-cholest-7-en-3beta-ol => 4 H2O + 3 NADP + 3beta-Hydroxy-4beta-methyl-5alpha-cholest-7-ene-4alpha-carboxylate (rxn37184; gapfilling)
3 NADH + 3 O2 + 2 H+ + 4,4-Dimethyl-5alpha-cholest-7-en-3beta-ol => 4 H2O + 3 NAD + 3beta-Hydroxy-4beta-methyl-5alpha-cholest-7-ene-4alpha-carboxylate (rxn37185; gapfilling)
2 UDP-glucose + delphinidin 3-O-(6''-O-malonyl)-beta-glucoside <=> 2 UDP + 2 H+ + Ternatin C5 (rxn37188; gapfilling)
H2O + 6G,6-kestotetraose => 6G-kestotriose + beta-D-Fructose (rxn37234; gapfilling)
H2O + NADP + D,L-malic semialdehyde <=> NADPH + 2 H+ + L-Malate (rxn37261; gapfilling)
H2O + NAD + D,L-malic semialdehyde <=> NADH + 2 H+ + L-Malate (rxn37262; gapfilling)
UDP-glucose + beta-D-fructopyranose <=> UDP + H+ + Sucrose (rxn37269; gapfilling)
UDP-glucose + Hesperetin <=> UDP + H+ + hesperitin-7-O-beta-D-glucoside (rxn37292; gapfilling)
UDP-glucose + Sulfuretin <=> UDP + H+ + sulfuretin 6-glucoside (rxn37346; gapfilling)
UDP-glucose + delphinidin 3-O-(6''-O-malonyl)-beta-glucoside <=> UDP + H+ + Delphinidin 3-O-(6''-O-malonyl)-beta-glucoside-3'-O-beta-glucoside (rxn37349; gapfilling)
UDP-glucose + delphinidin 3-O-glucosyl-5-O-caffeoylglucoside <=> UDP + H+ + delphinidin 3-O-glucosyl-5-O-caffeoylglucoside-3'-O-glucoside (rxn37350; gapfilling)
UDP-glucose + 6-Hydroxyflavone <=> UDP + H+ + 6-O-beta-D-glucosyl-6-hydroxyflavone (rxn37353; gapfilling)
UDP-glucose + 7-Hydroxyflavone <=> UDP + 7-O-beta-D-glucosyl-7-hydroxyflavone (rxn37354; gapfilling)
UDP-glucose + (3S)-3-Hydroxycyclocitral <=> UDP + H+ + Picrocrocin (rxn37360; gapfilling)
NADPH + O2 + H+ + Tryptamine => H2O + NADP + Serotonin (rxn37361; gapfilling)
NADH + O2 + H+ + Tryptamine => H2O + NAD + Serotonin (rxn37362; gapfilling)
NADP + alpha-L-arabinopyranose <=> NADPH + H+ + L-Arabinono-1,4-lactone (rxn37366; gapfilling)
NAD + alpha-L-arabinopyranose <=> NADH + H+ + L-Arabinono-1,4-lactone (rxn37367; gapfilling)
NADP + beta-L-arabinopyranose <=> NADPH + H+ + L-Arabinono-1,4-lactone (rxn37368; gapfilling)
NAD + beta-L-arabinopyranose <=> NADH + H+ + L-Arabinono-1,4-lactone (rxn37369; gapfilling)
NADPH + H+ + o-Hydroxylaminobenzoate => H2O + NADP + Anthranilate (rxn37373; gapfilling)
NADH + H+ + o-Hydroxylaminobenzoate => H2O + NAD + Anthranilate (rxn37374; gapfilling)
UDP-glucose + Gypsogenin <=> UDP + gypsogenin-28-beta-D-glucoside (rxn37392; gapfilling)
UDP-glucose + gypsogenate <=> UDP + gypsogenate-28-beta-D-glucoside (rxn37393; gapfilling)
UDP-glucose + 16-alpha-hydroxygypsogenate <=> UDP + 16-alpha--hydroxygypsogenic acid-28-beta-D-glucoside (rxn37394; gapfilling)
UDP-glucose + 2-beta,3-beta-Dihydroxyolean-12-ene-23,28-dioic acid <=> UDP + 23-Glc-medicagenic acid (rxn37395; gapfilling)
UDP-glucose + 2-beta,3-beta-Dihydroxyolean-12-ene-23,28-dioic acid <=> UDP + H+ + 28-Glc-medicagenic acid (rxn37396; gapfilling)
NADH + H+ + CDP-4-dehydro-3,6-dideoxy-D-glucose <=> NAD + CDPparatose (rxn37408; gapfilling)
UDP-glucose + 7-deoxyloganetate <=> UDP + H+ + 7-Deoxyloganate (rxn37411; gapfilling)
NADH + 2 H+ + hexanoyl-1,3,6,8-tetrahydroxy-anthraquinone <=> NAD + (1'S)-averantin (rxn37422; gapfilling)
2 NADPH + O2 + Chromium (VI) => 2 NADP + H2O2 + Chromium (III) (rxn37433; gapfilling)
2 NADH + O2 + Chromium (VI) => 2 NAD + H2O2 + Chromium (III) (rxn37434; gapfilling)
UDP-glucose + heptosyl-heptosyl-kdo2-lipidA <=> UDP + H+ + glucosyl-(heptosyl)2-Kdo2-lipid A (rxn37435; gapfilling)
NADP + O2 + trans-ABA alcohol => H2O + NADPH + 2-trans-ABA (rxn37459; gapfilling)
NAD + O2 + trans-ABA alcohol => H2O + NADH + 2-trans-ABA (rxn37460; gapfilling)
NADH + O2 + H+ + 14-Demethyllanosterol => H2O + NAD + 4alpha-hydroxymethyl-4beta-methyl-5alpha-cholesta-8,24-dien-3beta-ol (rxn37505; gapfilling)
NAD + Pyruvate-dehydrogenase-dihydrolipoate => NADH + H+ + Oxo-glutarate-dehydrogenase-lipoyl (rxn37575; gapfilling)
NADPH + H+ + 3-oxo-dihomo gamma-linolenoyl-CoA <=> NADP + 3-hydroxy-dihomo gamma-linolenoyl-CoA (rxn37625; gapfilling)
NADH + H+ + 3-oxo-dihomo gamma-linolenoyl-CoA <=> NAD + 3-hydroxy-dihomo gamma-linolenoyl-CoA (rxn37626; gapfilling)

These steps belong to the pathway Other reactions. (part 9 of 37)